Relations of Homo sapiens GJD2-DT in Comparative Toxicogenomics Database, through Pathway Commons

GJD2-DT is affected by aristolochic acid A [PMID 33212167].